NUP62CL
Organism: Homo sapiens
Identifier: Q9H1M0
Protein name: Nucleoporin-62 C-terminal-like protein

Regulation collected from pathway and interaction resources:
- Binding partners, no direction known: AGR2 [HuRI, IntAct; PMID 25416956, 32296183]; OGT [HINT, HPRD, IntAct, SPIKE; PMID 26871637, 33961781, 16189514, 25416956, 17145710]

Intercellular roles and location: intracellular